MNXR142883: Citrate-Mg exchange

Reaction: Citrate-Mg [side 1] = Citrate-Mg [side 2]
Mass and charge balanced. Transport between compartments.

The same reaction in each source database:
- BiGG EX_Cit_Mg_e (Citrate-Mg exchange): Citrate-Mg [model boundary] = Citrate-Mg [extracellular]
